Diagram depicting altered mRNA expression of molecules involved in the regulation of the actin cytoskeleton by NMDA signaling pathways in schizophrenia
Altered prefrontal cortical MARCKS and PPP1R9A mRNA expression in schizophrenia and bipolar disorder. Glenn T. Konopaske, et al. Schizophr Res. ;164(0):100-108. PMC4409526, F3

Diagram depicting altered mRNA expression of molecules involved in the regulation of the actin cytoskeleton by NMDA signaling pathways in schizophrenia. Green represents increased mRNA expression, red represents decreased expression and no color represents no significant expression change. The diagram was generated using Ingenuity Pathway Analysis using data from the qRT-PCR study (double circles, McLean 75 cohort) and microarray data obtained from the DLPFC of schizophrenia subjects in the McLean 66 cohort. Both PARD3 (par-3 family cell polarity regulator) and ARHGEF6 (Rac/Cdc42 guanine nucleotide exchange factor (GEF) 6) regulate dendritic spine formation (; ).

Possible Homo sapiens genes, matched automatically to the figure's text: ACTN2, PPP1CC, PARD3, ARHGEF6, OPHN1, PRKCA, KALRN, PPP1R9B, MARCKS, PPP1R9A, CDC42, ROCK1, LIMK1, DSTN, CFL1, DBN1
